MNXR169541: reaction in the MetaNetX namespace

Reaction: [(1->4)-N-acetyl-beta-D-glucosaminyl](n-2) + N,N'-diacetylchitobiose = [(1->4)-N-acetyl-beta-D-glucosaminyl](n) + H2O
Not balanced or not checked.
Compounds:
- [(1->4)-N-acetyl-beta-D-glucosaminyl](n-2) (MNXM1088835; rheaP:12827)
- N,N'-diacetylchitobiose (MNXM1106005; chebi:28681), C16H28N2O11, charge 0, SMILES CC(=O)N[C@H]1[C@H](O[C@H]2[C@H](O)[C@@H](NC(C)=O)C(O)O[C@@H]2CO)O[C@H](CO)[C@@H](O)[C@@H]1O
- [(1->4)-N-acetyl-beta-D-glucosaminyl](n) (MNXM1088982; rheaP:9593)
- H2O (WATER; mnx:WATER), H2O, charge 0, SMILES [H]O[H]

The same reaction in each source database:
- Rhea 50672: [(1->4)-N-acetyl-beta-D-glucosaminyl](n) + H2O = [(1->4)-N-acetyl-beta-D-glucosaminyl](n-2) + N,N'-diacetylchitobiose
